Organism: Bradyrhizobium sp. (strain ORS 278)

Sub-pathway: biotin from 7,8-diaminononanoate
Step 2 of 2: Biotin synthase, gene bioB (BRADO2424), UniProt A4YQS3, EC 2.8.1.6
  (4R,5S)-dethiobiotin + (sulfur carrier)-SH + 2 reduced [2Fe-2S]-[ferredoxin] + 2 S-adenosyl-L-methionine = (sulfur carrier)-H + biotin + 2 5'-deoxyadenosine + 2 L-methionine + 2 oxidized [2Fe-2S]-[ferredoxin] [RHEA:22060]
  Cofactors: [4Fe-4S] cluster, [2Fe-2S] cluster
  Function: Catalyzes the conversion of dethiobiotin (DTB) to biotin by the insertion of a sulfur atom into dethiobiotin via a radical-based mechanism.
  Evidence for the pathway: by sequence model

Pathway: biotin biosynthesis (cofactor biosynthesis) in Bradyrhizobium sp. (strain ORS 278).
